Ortholog: phosphatase RapC regulator
KEGG ortholog K06353
Symbol: phrC

## Pathways
  Quorum sensing (map02024)

## Genes in model organisms
  Bacillus subtilis subsp. subtilis 168: phrC

## References
  Hamze K et al. Identification of genes required for different stages of dendritic swarming in Bacillus subtilis, with a novel role for phrC. Microbiology 155:398-412 (2009) doi:10.1099/mic.0.021477-0
